Organism: Homo sapiens

Receptors in cell-cell communication lists:
GRIA1 (Glutamate receptor 1): listed by CellChatDB v2; Glutamate signalling; non-protein signaling; PMID 24155668, 14612154
GRIA2 (Glutamate receptor 2): listed by CellChatDB v2; Glutamate signalling; non-protein signaling; PMID 24155668, 14612154
GRIA3 (Glutamate receptor 3): listed by CellChatDB v2; Glutamate signalling; non-protein signaling; PMID 24155668, 14612154
GRIA4 (Glutamate receptor 4): listed by CellChatDB v2; Glutamate signalling; non-protein signaling; PMID 24155668, 14612154
GRIK1 (Glutamate receptor ionotropic, kainate 1): listed by CellChatDB v2; Glutamate signalling; non-protein signaling; PMID 24155668, 14612154
GRIK1+GRIK4: listed by CellChatDB v2; Glutamate signalling; non-protein signaling; PMID 24155668, 31776169, 32594024
GRIK1+GRIK5: listed by CellChatDB v2; Glutamate signalling; non-protein signaling; PMID 24155668, 31776169, 32594024
GRIK2 (Glutamate receptor ionotropic, kainate 2): listed by CellChatDB v2; Glutamate signalling; non-protein signaling; PMID 24155668, 14612154
GRIK2+GRIK4: listed by CellChatDB v2; Glutamate signalling; non-protein signaling; PMID 24155668, 31776169, 32594024
GRIK2+GRIK5: listed by CellChatDB v2; Glutamate signalling; non-protein signaling; PMID 24155668, 31776169, 32594024
GRIK3 (Glutamate receptor ionotropic, kainate 3): listed by CellChatDB v2; Glutamate signalling; non-protein signaling; PMID 24155668, 14612154
GRIK3+GRIK4: listed by CellChatDB v2; Glutamate signalling; non-protein signaling; PMID 24155668, 31776169, 32594024
GRIK3+GRIK5: listed by CellChatDB v2; Glutamate signalling; non-protein signaling; PMID 24155668, 31776169, 32594024
GRIN1+GRIN2A: listed by CellChatDB v2; Glutamate signalling; non-protein signaling; PMID 24155668, 31776169, 32594024
GRIN1+GRIN2B: listed by CellChatDB v2; Glutamate signalling; non-protein signaling; PMID 24155668, 31776169, 32594024
GRIN1+GRIN2C: listed by CellChatDB v2; Glutamate signalling; non-protein signaling; PMID 24155668, 31776169, 32594024
GRIN1+GRIN2D: listed by CellChatDB v2; Glutamate signalling; non-protein signaling; PMID 24155668, 31776169, 32594024
GRM1 (Metabotropic glutamate receptor 1): listed by CellChatDB v2; Glutamate signalling; non-protein signaling; PMID 24155668, 14612154
GRM2 (Metabotropic glutamate receptor 2): listed by CellChatDB v2; Glutamate signalling; non-protein signaling; PMID 24155668, 14612154
GRM3 (Metabotropic glutamate receptor 3): listed by CellChatDB v2; Glutamate signalling; non-protein signaling; PMID 24155668, 14612154
GRM4 (Metabotropic glutamate receptor 4): listed by CellChatDB v2; Glutamate signalling; non-protein signaling; PMID 24155668, 14612154
GRM5 (Metabotropic glutamate receptor 5): listed by CellChatDB v2; Glutamate signalling; non-protein signaling; PMID 24155668, 14612154
GRM6 (Metabotropic glutamate receptor 6): listed by CellChatDB v2; Glutamate signalling; non-protein signaling; PMID 24155668, 14612154
GRM7 (Metabotropic glutamate receptor 7): listed by CellChatDB v2; Glutamate signalling; non-protein signaling; PMID 24155668, 14612154
GRM8 (Metabotropic glutamate receptor 8): listed by CellChatDB v2; Glutamate signalling; non-protein signaling; PMID 24155668, 14612154

Ligand: SLC1A3+GLS